Pathway: peptidoglycan biosynthesis
Organism: Deinococcus geothermalis (strain DSM 11300 / CIP 105573 / AG-3a)

Class: Cell wall biogenesis

Member: D-alanine--D-alanine ligase, gene ddl (Dgeo_2121), UniProt Q1IWG9, EC 6.3.2.4
  2 D-alanine + ATP = D-alanyl-D-alanine + ADP + phosphate + H(+) [RHEA:11224]
  Cofactors: Mg(2+), Mn(2+)
  Location: Cytoplasm
  Evidence for the pathway: by sequence model
Member: UDP-N-acetylglucosamine 1-carboxyvinyltransferase, gene murA (Dgeo_1386), UniProt Q1IYK3, EC 2.5.1.7
  phosphoenolpyruvate + UDP-N-acetyl-alpha-D-glucosamine = UDP-N-acetyl-3-O-(1-carboxyvinyl)-alpha-D-glucosamine + phosphate [RHEA:18681]
  Location: Cytoplasm
  Evidence for the pathway: by sequence model
Member: UDP-N-acetylenolpyruvoylglucosamine reductase, gene murB (Dgeo_1632), UniProt Q1IXV7, EC 1.3.1.98
  UDP-N-acetyl-alpha-D-muramate + NADP(+) = UDP-N-acetyl-3-O-(1-carboxyvinyl)-alpha-D-glucosamine + NADPH + H(+) [RHEA:12248]
  Cofactors: FAD
  Location: Cytoplasm
  Function: Cell wall formation.
  Evidence for the pathway: by sequence model
Member: UDP-N-acetylmuramate--L-alanine ligase, gene murC (Dgeo_1631), UniProt Q1IXV8, EC 6.3.2.8
  UDP-N-acetyl-alpha-D-muramate + L-alanine + ATP = UDP-N-acetyl-alpha-D-muramoyl-L-alanine + ADP + phosphate + H(+) [RHEA:23372]
  Location: Cytoplasm
  Function: Cell wall formation.
  Evidence for the pathway: by sequence model
Member: UDP-N-acetylmuramoylalanine--D-glutamate ligase, gene murD (Dgeo_0485), UniProt Q1J147, EC 6.3.2.9
  UDP-N-acetyl-alpha-D-muramoyl-L-alanine + D-glutamate + ATP = UDP-N-acetyl-alpha-D-muramoyl-L-alanyl-D-glutamate + ADP + phosphate + H(+) [RHEA:16429]
  Location: Cytoplasm
  Evidence for the pathway: by sequence model
Member: UDP-N-acetylglucosamine--N-acetylmuramyl-(pentapeptide) pyrophosphoryl-undecaprenol N-acetylglucosamine transferase, gene murG (Dgeo_1630), UniProt Q1IXV9, EC 2.4.1.227
  di-trans,octa-cis-undecaprenyl diphospho-N-acetyl-alpha-D-muramoyl-L-alanyl-D-glutamyl-meso-2,6-diaminopimeloyl-D-alanyl-D-alanine + UDP-N-acetyl-alpha-D-glucosamine = di-trans,octa-cis-undecaprenyl diphospho-[N-acetyl-alpha-D-glucosaminyl-(1->4)]-N-acetyl-alpha-D-muramoyl-L-alanyl-D-glutamyl-meso-2,6-diaminopimeloyl-D-alanyl-D-alanine + UDP + H(+) [RHEA:31227]
  Location: Cell membrane; Peripheral membrane protein; Cytoplasmic side
  Evidence for the pathway: by sequence model
